PRKCD: innate immunity interactions
Curated in InnateDB. Organism: Homo sapiens.

- AKT1 interacts with PRKCD (physical association). coimmunoprecipitation, PMID 11410591
- C1QBP interacts with PRKCD (physical association). pull down, B cell, PMID 10831594; anti bait coimmunoprecipitation, embryonic kidney cell line, PMID 10831594; affinity chromatography technology, PMID 10831594
- Complex of 3 interactors (physical association). coimmunoprecipitation, epithelial cell of lung, lung adenocarcinoma cell line, PMID 12807916
- PRKCD interacts with MTOR (physical association). coimmunoprecipitation, kidney cell line, PMID 10698949; coimmunoprecipitation, epithelial cell, breast adenocarcinoma cell line, PMID 15952059; affinity chromatography technology, PMID 10698949
- PRKCD interacts with SHC1 (physical association). anti tag coimmunoprecipitation, fibroblast, kidney, PMID 16963224; affinity chromatography technology, PMID 12024011; affinity chromatography technology, PMID 19380743
- PRKCD interacts with TIRAP (physical association). docking, PMID 24840642
- Phosphorylation of SHC1 by PRKCD (phosphorylation reaction; PRKCD as enzyme, SHC1 as enzyme target). protein kinase assay, fibroblast, kidney, PMID 16963224
- Phosphorylation of TNFRSF1A by PRKCD (phosphorylation; PRKCD as enzyme, TNFRSF1A as enzyme target). in-gel kinase assay, neutrophil, blood, PMID 11078718
- Phosphorylation of Tiam1 by PRKCD (phosphorylation reaction; PRKCD as enzyme, Tiam1 as enzyme target). protein kinase assay, PMID 10212259
- Phosphorylation of PRKCD by PRKCD (phosphorylation reaction; PRKCD as enzyme, PRKCD as enzyme target). protein kinase assay, PMID 17603046; in-gel kinase assay, neutrophil, blood, PMID 11078718
- Phosphorylation of FSCN1 by PRKCD (phosphorylation reaction; PRKCD as enzyme, FSCN1 as enzyme target; FSCN1 dna). unspecified method, epithelial cell, cervical cancer cell line, PMID 8647875; protein kinase assay, PMID 8999969
- Phosphorylation of YWHAB by PRKCD (phosphorylation; YWHAB as enzyme target, PRKCD as enzyme). in-gel kinase assay, endothelial cell, umbilical vein endothelial cell line, PMID 16024783
- Phosphorylation of HABP4 by PRKCD (phosphorylation reaction; PRKCD as enzyme, HABP4 as enzyme target). protein kinase assay, lymphoma cell line, PMID 14699138
- Phosphorylation of STAT1 by PRKCD (phosphorylation; PRKCD as enzyme, STAT1 as enzyme target). protein kinase assay, promyelocytic leukemia cell line, PMID 12817007; protein kinase assay, B cell, plasmacytoma cell line, PMID 11839738
- Phosphorylation of TRAF2 by PRKCD (phosphorylation reaction; PRKCD as enzyme, TRAF2 as enzyme target). protein kinase assay, PMID 19150425
- STAT1 physically interacts with PRKCD (physical interaction). coimmunoprecipitation, promyelocytic leukemia cell line, PMID 12817007; coimmunoprecipitation, B cell, plasmacytoma cell line, PMID 11839738; coimmunoprecipitation, epithelial cell, cervical cancer cell line, PMID 15322115; enzymatic study, PMID 11839738; enzymatic study, PMID 12817007
- TNFRSF1A physically interacts with PRKCD (physical interaction). coimmunoprecipitation, neutrophil, blood, PMID 11078718; coimmunoprecipitation, neutrophil, blood, PMID 15115707; enzymatic study, PMID 11078718